Reaction: Carbobenzoxy-Gly-Gly (MNXM162825) + L-tyrosine (MNXM76) = Carbobenzoxy-Gly-Gly-Tyr (MNXM167381) + H2O (WATER)
Not balanced or not checked.
Compounds:
- Carbobenzoxy-Gly-Gly (MNXM162825; sabiorkM:26757)
- L-tyrosine (MNXM76; chebi:58315), C9H11NO3, charge 0, SMILES [NH3+][C@@H](CC1=CC=C(O)C=C1)C(=O)[O-]
- Carbobenzoxy-Gly-Gly-Tyr (MNXM167381; sabiorkM:26760)
- H2O (WATER; mnx:WATER), H2O, charge 0, SMILES [H]O[H]

The same reaction in each source database:
- SABIO-RK: H2O + Carbobenzoxy-Gly-Gly-Tyr = Tyrosine + Carbobenzoxy-Gly-Gly

Names: carboxypeptidase A; carboxypeptidase A2
EC numbers: 3.4.17.1 (carboxypeptidase A); 3.4.17.15 (carboxypeptidase A2)
Source identifiers: SABIO-RK 11621
MetaNetX MNXR130654
